One subsystem of Smallbone2013 - Yeast metabolic model with linlog rate law (BioModels BIOMD0000000471), a genome-scale metabolic model of Saccharomyces cerevisiae S288C: 2 reactions.
The model assigns no subsystems; reactions are grouped by the KEGG pathway of their KEGG reaction, so a group may be only a fragment of its pathway.

1. phosphomannomutase
   D-mannose 6-phosphate <=> D-mannose 1-phosphate  (cell)
   KEGG R01818

2. mannose-1-phosphate guanylyltransferase
   D-mannose 1-phosphate + GTP <=> diphosphate + GDP-alpha-D-mannose  (cell)
   KEGG R00885

Subsystem: Fructose and mannose metabolism